Text mining of the figure suggests these Homo sapiens genes: MIR520D, ICAM1, MICB, MICA, TNF, CTNNB1
Text mining of the figure suggests these Mus musculus genes: Mir146, Tnf, Ctnnb1

Caption: oncomiRs induced immune suppression: Leukocyte infiltration into tumor tissue and recognition of malignant cells are necessary for successful immune elimination. Impaired antitumor activities of T cells and NKs are a major goal of cancer cells. The growth and development of tumors is associated with high alterations in antigenic patterns that lead to attenuated recognition of cancer cells by NK and T cells. At the cancer level, oncomiRs such as miR-22 miR-23a miR-339 tumor cells can affect the activation of immune cells and then control tumor behavior by targeting the expression of the protein like PD-1, NKG2L and ICAM-1, thus preventing the recognition of cancer cells by NK and T cells. In the immune cells oncomiR drive immunosuppressive state by directly or indirectly controlling killing effect of NK cells and affecting the cytotoxicity effect of T cells. The overexpression of oncomiRs in T cells such as miR-23a-3p induces T cell apoptosis through the PD-L1/PD-1 pathway by inhibiting the tumor suppressor PTEN expression and subsequently activates protein kinase B (AKT) ().
Paper: OncomiRs as noncoding RNAs having functions in cancer: Their role in immune suppression and clinical implications. Khalid Otmani, et al. Front Immunol. 2022;13:913951. PMC9523483, F2
Pathway figure: OncomiRs as noncoding RNAs having functions in cancer: Their role in immune suppression and clinical implications
